estradiol biosynthesis I (via estrone)
Source: HumanCyc, through Pathway Commons. Organism: Homo sapiens.
Genes (6): CYP19A1, CYP2A6, HSD17B1, HSD17B11, HSD17B3, HSD17B7
Small molecules (6): 17beta-estradiol; 19-hydroxyandrost-4-ene-3,17-dione; 3,17-dioxoandrost-4-en-19-al; androst-4-ene-3,17-dione; estrone; formate
Pathway Commons derived these pairs by rule from the database's reactions. Any PMIDs belong to those reactions, and may not test the pair.

Binary relations derived from the pathway's reactions:
- CYP19A1 catalyses a step that precedes the step catalysed by CYP2A6, HSD17B3 [PMID 4370479]; HSD17B11 [PMID 2171939, 4370479, 8076586, 12697717, 19027824]; HSD17B1 [PMID 2171939, 4370479, 8076586, 9435150, 12568797, 12697717 and 9 more]; HSD17B7 [PMID 4370479, 9435150, 12568797, 12829805, 16024248, 16030167 and 5 more].
- CYP2A6 catalyses a step that precedes the step catalysed by CYP19A1 [PMID 4370479]; HSD17B1, HSD17B11, HSD17B3; HSD17B7 [PMID 12829805].
- HSD17B11 catalyses a step that precedes the step catalysed by CYP19A1 [PMID 4370479]; CYP2A6.
- androst-4-ene-3,17-dione is consumed under control of CYP19A1 [PMID 2171939, 4370479, 8076586, 8265607, 8530621, 9211678 and 10 more]; CYP2A6.
- estrone is consumed under control of HSD17B11, HSD17B3; HSD17B1 [PMID 12943747, 16054388, 18855374, 21232530]; HSD17B7 [PMID 12732193, 12829805, 16054388].
- Each of 19-hydroxyandrost-4-ene-3,17-dione, 3,17-dioxoandrost-4-en-19-al is consumed under control of CYP19A1 [PMID 4370479]; CYP2A6.
- androst-4-ene-3,17-dione is used to produce 19-hydroxyandrost-4-ene-3,17-dione.
- estrone is used to produce 17beta-estradiol [PMID 8099587, 12732193, 12943747, 19027824].
- 19-hydroxyandrost-4-ene-3,17-dione is used to produce 3,17-dioxoandrost-4-en-19-al.
- 3,17-dioxoandrost-4-en-19-al is used to produce estrone, formate.
- CYP19A1 controls production of formate [PMID 2171939, 4370479, 8076586]; estrone [PMID 2171939, 4370479, 8076586, 12568797, 16030167, 16054388]; 19-hydroxyandrost-4-ene-3,17-dione, 3,17-dioxoandrost-4-en-19-al [PMID 4370479].
- CYP2A6 controls production of 19-hydroxyandrost-4-ene-3,17-dione, 3,17-dioxoandrost-4-en-19-al, estrone, formate.
- HSD17B1 controls production of 17beta-estradiol [PMID 12943747, 16054388, 18855374].
- Each of HSD17B11, HSD17B3 controls production of 17beta-estradiol.
- HSD17B7 controls production of 17beta-estradiol [PMID 12732193, 12829805, 16054388].